MNXR148562: peptide-L-methionine:thioredoxin-disulfide S-oxidoreductase [L-methionine (S)-S-oxide-forming]

Reaction: Peptide-L-methionine (MNXM163551) + trdox (MNXM729079) + H2O (WATER) = H(+) (MNXM1) + Peptide-L-methionine (S)-S-oxide (MNXM730585) + Thioredoxin (MNXM741334)
Mass and charge balanced.
Compounds:
- Peptide-L-methionine (MNXM163551; keggC:C03023), C6H10N2O2S*2, charge 0, SMILES [*]NC(=O)[C@H](CCSC)NC([*])=O
- trdox (MNXM729079; seedM:cpd11420), C10H13N4O4S2*4, charge 1, SMILES [*][NH2+][C@H]1CSSC[C@@H](C([*])=O)NC(=O)[C@H]([*])NC(=O)[C@H]([*])NC1=O
- H2O (WATER; mnx:WATER), H2O, charge 0, SMILES [H]O[H]
- H(+) (MNXM1; mnx:PROTON), H, charge 1, SMILES [H+]
- Peptide-L-methionine (S)-S-oxide (MNXM730585; keggC:C03895), C6H10N2O3S*2, charge 0, SMILES [*]NC(=O)[C@H](CC[S@](C)=O)NC([*])=O
- Thioredoxin (MNXM741334; keggC:C00342), C10H14N4O4S2*4, charge 0, SMILES [*]N[C@@H](CS)C(=O)N[C@@H]([*])C(=O)N[C@@H]([*])C(=O)N[C@@H](CS)C([*])=O
EC numbers: 1.8.4.11 (peptide-methionine (S)-S-oxide reductase)

The same reaction in each source database:
- ModelSEED rxn06595 (peptide-L-methionine:thioredoxin-disulfide S-oxidoreductase [L-methionine (S)-S-oxide-forming]; R04120; [L-methionine (S)-S-oxide-forming]; peptide-L-methionine:thioredoxin-disulfide S-oxidoreductase): H2O + trdox + Peptide-L-methionine = trdrd + Peptide-L-methionine (S)-S-oxide
